MNXR136826: propane nitrile hydratase

Reaction: propane amide (MNXM12759) = propane nitrile (MNXM12760) + H2O (WATER)
Not balanced or not checked.
Compounds:
- propane amide (MNXM12759; seedM:cpd16664)
- propane nitrile (MNXM12760; seedM:cpd16665)
- H2O (WATER; mnx:WATER), H2O, charge 0, SMILES [H]O[H]

The same reaction in each source database:
- ModelSEED rxn12231 (propane nitrile hydratase; NITRILE-HYDRATASE-RXN): H2O + propane nitrile = propane amide
